Equation: (3S)-citryl-CoA = oxaloacetate + acetyl-CoA
Left side:
- (3S)-citryl-CoA [(3S)-citryl-CoA(6−)]: CHEBI:57321; formula C27H36N7O22P3S, charge -6; SMILES CC(C)(COP(=O)([O-])OP(=O)([O-])OC[C@H]1O[C@@H](n2cnc3c(N)ncnc32)[C@H](O)[C@@H]1OP(=O)([O-])[O-])[C@@H](O)C(=O)NCCC(=O)NCCSC(=O)C[C@@](O)(CC(=O)[O-])C(=O)[O-]
Right side:
- oxaloacetate [oxaloacetate(2−)]: CHEBI:16452; formula C4H2O5, charge -2; SMILES O=C([O-])CC(=O)C(=O)[O-]
- acetyl-CoA [acetyl-CoA(4−)]: CHEBI:57288; formula C23H34N7O17P3S, charge -4; SMILES CC(=O)SCCNC(=O)CCNC(=O)[C@H](O)C(C)(C)COP(=O)([O-])OP(=O)([O-])OC[C@H]1O[C@@H](n2cnc3c(N)ncnc32)[C@H](O)[C@@H]1OP(=O)([O-])[O-]
Reaction SMILES (left to right): CC(C)(COP(=O)([O-])OP(=O)([O-])OC[C@H]1O[C@@H](N2C=NC3=C2N=CN=C3N)[C@H](O)[C@@H]1OP(=O)([O-])[O-])[C@@H](O)C(=O)NCCC(=O)NCCSC(=O)C[C@@](O)(CC(=O)[O-])C(=O)[O-]>>O=C([O-])CC(=O)C(=O)[O-].CC(=O)SCCNC(=O)CCNC(=O)[C@H](O)C(C)(C)COP(=O)([O-])OP(=O)([O-])OC[C@H]1O[C@@H](N2C=NC3=C2N=CN=C3N)[C@H](O)[C@@H]1OP(=O)([O-])[O-]
Status: approved, chemically balanced.

Enzymes curated in Swiss-Prot (5 proteins, 5 organisms):
- Escherichia coli (strain K12): citE (P0A9I1)
- Escherichia coli O6:H1 (strain CFT073 / ATCC 700928 / UPEC): citE (P0A9I2)
- Haemophilus influenzae (strain ATCC 51907 / DSM 11121 / KW20 / Rd): citE (P44460)
- Klebsiella pneumoniae: citE (P17725)
- Leuconostoc mesenteroides subsp. cremoris: citE (O53078)

Literature: PMID:6749502, PMID:336371

Enzyme classification: EC 4.1.3.34, citryl-CoA lyase
Gene Ontology function: GO:0008816 citryl-CoA lyase activity
Cross-references: KEGG R00354; MetaCyc RXN-7929
Rhea entry RHEA:20812.
